Activation of C3 and C5
Signed pathway graph from Reactome. Organism: Homo sapiens.

- C3 is released or formed from C3(H2O)
- C3b is a complex of C3(H2O)
- C5b is a complex of Complement factor 5
- C5 is released or formed from Complement factor 5
- C4b:C2b:C3b complex is a complex of C3b, C4b:C2b complex

Genes (2): C3, C5